plasmalogen biosynthesis

20 reactions in ModelSEED biochemistry, ordered through shared intermediates.

1. glycerone-phosphate O-acyltransferase (rxn17472): Glycerone-phosphate + ACYL-COA <=> CoA + CPD-415. EC 2.3.1.42
2. unnamed reaction (rxn47814): CPD-415 + Long-chain-alcohols <=> H+ + 1-alkyl-glycerone 3-phosphate + Long-Chain-Fatty-Acids. EC 2.5.1.26
3. RXN-5641.c (rxn24108): L-Serine + H+ => CO2 + Aminoethanol. EC 4.1.1.-; dG'0 -3.1 +/- 0.9 kcal/mol (Group contribution)
4. ATP:ethanolamine O-phosphotransferase (rxn01071): ATP + Aminoethanol <=> ADP + H+ + Phosphoethanolamine. EC 2.7.1.82
5. CTP:ethanolamine-phosphate cytidylyltransferase (rxn01479): CTP + H+ + Phosphoethanolamine <=> PPi + CDPethanolamine. EC 2.7.7.14; dG'0 0.5 +/- 0.0 kcal/mol (openTECR)
6. unnamed reaction (rxn44250): CDPethanolamine + 1-Alkyl-2-acyl-glycerol <=> CMP + H+ + 1-Alkyl-2-acyl-glycerol-P-Etn
7. unnamed reaction (rxn46449): O2 + 2 H+ + 2 FERROCYTOCHROME-B5 + 1-Alkyl-2-acyl-glycerol-P-Etn <=> 2 H2O + Alkyl-enyl-acyl-gly-P-EtOH-amines + 2 FERRICYTOCHROME-B5
8. unnamed reaction (rxn45038): H2O + Alkyl-enyl-acyl-gly-P-EtOH-amines <=> H+ + Phosphoethanolamine + 1-ALKENYL-2-ACYLGLYCEROL
9. CDP-choline-1-alkenyl-2-acyl-glycerol phosphocholinetransferase (rxn17722): CDPcholine + 1-ALKENYL-2-ACYLGLYCEROL <=> CMP + H+ + PLASMENYLCHOLINE. EC 2.7.8.22
10. fatty acyl-CoA reductase (alcohol-forming) (rxn25507): 2 NADPH + 2 H+ + Fatty-Acyl-CoA <=> 2 NADP + CoA + Long-chain-alcohols. EC 1.2.1.-
11. alkyldihydroxyacetone phosphate synthetase (rxn19138): 1-ACYL-GLYCERONE-3-PHOSPHATE + Long-chain-alcohols <=> H+ + 1-alkyl-glycerone 3-phosphate + Long-Chain-Carboxylates. EC 2.5.1.26
12. unnamed reaction (rxn40633): 2 NADPH + 2 H+ + Long-Chain-Acyl-CoAs <=> 2 NADP + CoA + Long-chain-alcohols. EC 1.2.1.84
13. acyl/alkyl-DHAP reductase (rxn42247): NADP + 1-Alkyl-glycerol-3-phosphate <=> NADPH + H+ + 1-alkyl-glycerone 3-phosphate. EC 1.1.1.101
14. unnamed reaction (rxn43247): ACYL-COA + 1-Alkyl-glycerol-3-phosphate <=> CoA + 1-Alkyl-2-acyl-glycerol-3-phosphate
15. unnamed reaction (rxn41803): H2O + 1-Alkyl-2-acyl-glycerol-3-phosphate <=> Phosphate + 1-Alkyl-2-acyl-glycerol
16. unnamed reaction (rxn42673): CDPcholine + 1-Alkyl-2-acyl-glycerol <=> CMP + H+ + Plasmanylcholine. EC 2.7.8.2
17. unnamed reaction (rxn48179): Glycerone-phosphate + Long-Chain-Acyl-CoAs <=> CoA + CPD-415
18. unnamed reaction (rxn48239): ADP + H+ => ATP + Choline. EC 2.7.1.32
19. ATP:choline phosphotransferase (rxn00751): ATP + Choline <=> ADP + H+ + Phosphocholine. EC 2.7.1.32; dG'0 -4.2 +/- 0.1 kcal/mol (eQuilibrator)
20. CTP:choline-phosphate cytidylyltransferase (rxn01380): CTP + H+ + Phosphocholine <=> PPi + CDPcholine. EC 2.7.7.15; dG'0 1.0 +/- 0.0 kcal/mol (openTECR)

Classes: Phospholipid Biosynthesis; Fatty Acid and Lipid Biosynthesis